3,4,5,3',4',5'-hexachlorobiphenyl
Mus musculus, Comparative Toxicogenomics Database, MeSH C027309

3,4,5,3',4',5'-hexachlorobiphenyl binds to protein:
- Ahr (PMID 20728228)

3,4,5,3',4',5'-hexachlorobiphenyl results in increased activity of protein:
- Ahr (PMID 25654323)

Interactions in context:
- [3,4,3',4'-tetrachlorobiphenyl co-treated with 3,4,5,3',4'-pentachlorobiphenyl co-treated with 3,4,5,3',4',5'-hexachlorobiphenyl co-treated with 2,3,3',4,4'-pentachlorobiphenyl co-treated with 2,3',4,4',5-pentachlorobiphenyl co-treated with 2,2',3',4,4',5-hexachlorobiphenyl co-treated with 2,4,5,2',4',5'-hexachlorobiphenyl co-treated with PCB 180] promotes the reaction [AHR protein results in increased expression of CYP1A2 mRNA] (PMID 20961953)
- 3,4,5,3',4',5'-hexachlorobiphenyl binds to and affects the localization of AHR protein (PMID 21292640)
- [3,4,5,3',4',5'-hexachlorobiphenyl binds to and affects the localization of AHR protein] which results in increased expression of CYP1A1 mRNA (PMID 21292640)
- 3,4,5,3',4',5'-hexachlorobiphenyl binds to and results in increased activity of AHR protein (PMID 15099731)
- 3,4,5,3',4',5'-hexachlorobiphenyl promotes the reaction [AHR protein results in increased expression of CYP1A2] (PMID 20961953)
- [AHR protein co-treated with CYP1A2 protein] affects the susceptibility to [3,4,3',4'-tetrachlorobiphenyl co-treated with 3,4,5,3',4'-pentachlorobiphenyl co-treated with 3,4,5,3',4',5'-hexachlorobiphenyl co-treated with 2,3,3',4,4'-pentachlorobiphenyl co-treated with 2,3',4,4',5-pentachlorobiphenyl co-treated with 2,2',3',4,4',5-hexachlorobiphenyl co-treated with 2,4,5,2',4',5'-hexachlorobiphenyl co-treated with PCB 180] (PMID 20961953)
- CYP1A2 results in decreased susceptibility to 3,4,5,3',4',5'-hexachlorobiphenyl (PMID 21571617)
